MNXR180289: TR_met25_c_m

Reaction: (2S)-2-methylbutanoyl-CoA [side 1] = (2S)-2-methylbutanoyl-CoA [side 2]
Mass and charge balanced. Transport between compartments.
Compounds:
- (2S)-2-methylbutanoyl-CoA (MNXM1364163; chebi:88166), C26H40N7O17P3S, charge -4, SMILES CC[C@H](C)C(=O)SCCNC(=O)CCNC(=O)[C@H](O)C(C)(C)COP(=O)([O-])OP(=O)([O-])OC[C@H]1O[C@@H](N2C=NC3=C2N=CN=C3N)[C@H](O)[C@@H]1OP(=O)([O-])[O-]

The same reaction in each source database:
- ModelSEED rxn33257 (TR_met25_c_m): 2-Methylbutyryl-CoA [inside] = 2-Methylbutyryl-CoA [outside]
- ModelSEED rxn33260 (TR_met25_c_x): 2-Methylbutyryl-CoA [inside] = 2-Methylbutyryl-CoA [outside]
